Compound: Haloalcohol
KEGG compound C01813

Properties
- Formula: CH2OXR

Cross-references
- PubChem: 4937
- ChEBI: 5609
